Text mining of the figure suggests these Homo sapiens genes: BMPR2, CDK2, CDK1, BAX
Text mining of the figure suggests these Mus musculus genes: Bmpr2, Smad4, Smad1, Smad5, Cdk2, Cdk1, Bax

Caption: Schematics of signaling pathways explored in liposome-integrated scaffolds. (A) BMP/Smad signaling pathway. (B) Hedgehog signaling pathway. (C) PI3K/Akt signaling pathway.
Paper: Bioactive Scaffolds Integrated with Liposomal or Extracellular Vesicles for Bone Regeneration. Minjee Kang, et al. Bioengineering (Basel). 2021 Oct;8(10):137. PMC8533541, F2
Pathway figure: Bioactive Scaffolds Integrated with Liposomal or Extracellular Vesicles for Bone Regeneration
